Organism: Thermosipho africanus (strain TCF52B)

Sub-pathway: AMP from ADP
Step 1 of 1: Adenylate kinase, gene adk (THA_1236), UniProt B7IHW7, EC 2.7.4.3
  AMP + ATP = 2 ADP [RHEA:12973]
  Location: Cytoplasm
  Function: Catalyzes the reversible transfer of the terminal phosphate group between ATP and AMP. Plays an important role in cellular energy homeostasis and in adenine nucleotide metabolism.
  Evidence for the pathway: by sequence model

Sub-pathway: AMP from adenine
Step 1 of 1: Adenine phosphoribosyltransferase, gene apt (THA_138), UniProt B7IEY2, EC 2.4.2.7
  AMP + diphosphate = 5-phospho-alpha-D-ribose 1-diphosphate + adenine [RHEA:16609]
  Location: Cytoplasm
  Evidence for the pathway: by sequence model

Pathway: AMP biosynthesis via salvage pathway (purine metabolism) in Thermosipho africanus (strain TCF52B).
